6-Chlorobenzene-1,2,4-triol
KEGG compound C06328
Also called: 6-Chlorohydroxyquinol

Properties
  Formula: C6H5ClO3
  Exact mass: 159.9927
  Mol weight: 160.55

Reactions
  6-Chlorobenzene-1,2,4-triol + Oxygen <=> 2-Chloromaleylacetate (R05153)
  2,6-Dichlorohydroquinone + H2O <=> 6-Chlorobenzene-1,2,4-triol + Hydrochloric acid (R05445)

Pathways
  Chlorocyclohexane and chlorobenzene degradation (map00361)
  Microbial metabolism in diverse environments (map01120)

Cross-references
  PubChem: 8564
  ChEBI: 2177
  J-GLOBAL: J654.744C
